Hepacam: innate immunity interactions
Curated in InnateDB. Organism: Mus musculus.

- Hepacam interacts with Cfp (physical association). unspecified method, PMID 18203261
- Hepacam interacts with Mbl2 (physical association). unspecified method, PMID 18203261